ZBTB40
Organism: Homo sapiens
Identifier: Q9NUA8
Protein name: Zinc finger and BTB domain-containing protein 40

Regulation collected from pathway and interaction resources:
ATM (Serine-protein kinase ATM) acts on ZBTB40 [SPIKE; PMID 17525332]
AR (Androgen receptor) regulates transcription of ZBTB40 [HTRIdb; PMID 20610535]
ESR2 (Estrogen receptor beta) regulates transcription of ZBTB40 [ARACNe-GTEx, HOCOMOCO, PAZAR, ReMap, DoRothEA confidence B; PMID 21235772]

Intercellular roles and location: intracellular